Automatic matches of the figure's words to Homo sapiens gene names (unchecked): ARC, MDM2, BID, EIF2A, CDC37, PML, GLI1, ABCG2

Caption: CK2 roles in cancer. Signaling pathways by which CK2 exerts its specific functions in cancer cells are depicted. For each pathway, CK2 targets are shown only in case their effects in tumorigenesis have been dissected (not showing CK2 substrates whose phosphorylation does not produce a well-defined effect). Double arrows indicate a dynamic equilibrium that moves toward the longest arrow direction; inhibitions are indicated by bar-headed arrows. a Major mechanisms by which CK2 prevents caspase activation. CK2 phosphorylation of BID prevents its cleavage to the truncated form (tBID) and its consequent migration to the mitochondria; this event blocks the apoptotic cascade dependent on the cytosolic release of proapoptotic factors cytochrome c (Cyt c), an activator of caspase 9 via APAF-1 (apoptotic protease activating factor-1), and Smac/DIABLO, a repressor of IAP (inhibitor of apoptosis) proteins. Furthermore, CK2 directly phosphorylates and prevents the activation of caspase-3, and promotes the action of the caspase inhibitor ARC, which blocks caspase 8. b CK2 effects on multidrug resistance (MDR). CK2 reduces the cancer cell response to chemotherapeutic drugs by promoting the expression of the three major drug extrusion pumps, namely MRP1, P-gp, and BCRP. MRP1 and P-gp are also directly activated by CK2. c Major actions of CK2 on the unfolded protein response pathway. CK2 acts on different branches of the unfolded protein response, with the effect of preventing the final apoptotic outcome (by blocking the PERK signaling) and driving towards the survival response (by supporting the IRE1 signaling). d CK2 regulation of chaperone proteins. CK2 directly controls the activity of HSP70 and CDC37 (HSP90 co-chaperone), and protects HSP27 from degradation. These chaperones, in turn, stabilize and maintain the activity of oncogenic proteins, especially protein kinases (oncokinases). e Major mechanisms of CK2 control on tumor suppressor proteins. CK2 promotes p53 degradation through the phosphorylation of the ubiquitin-specific peptidase 7 (USP7S); this in turn stabilizes MDM2 with the final effect of targeting p53 to the proteasome. IKAROS is directly phosphorylated by CK2, reducing its DNA-binding affinity and promoting its degradation. CK2 also directly phosphorylates PML; this drives its proteasome-mediated degradation, and finally reduces its function of promoting senescence and apoptosis
Paper: Protein kinase CK2: a potential therapeutic target for diverse human diseases. Christian Borgo, et al. Signal Transduct Target Ther. 2021;6:183. PMC8126563, F2
Pathway figure: Protein kinase CK2: a potential therapeutic target for diverse human diseases
